Organism: Homo sapiens
Type: enzyme
Location: Cytoplasm
General function: Involved in transporter activity
Specific function: Binds alpha-tocopherol and enhances its transfer between separate membranes
Domains: CRAL_TRIO (PF00650), CRAL_TRIO_N (PF03765)

## Associated metabolites
alpha-Tocopherol

## Gene Ontology
Component: intracellular; cell part
Function: transporter activity
Process: establishment of localization; transport

## References
PMID 15489334, PMID 7887897, PMID 8602747, PMID 9463307, PMID 7719340, PMID 12899840, PMID 14657365, PMID 7566022, PMID 15065857, PMID 15300460

Protein: Alpha-tocopherol transfer protein (gene TTPA, UniProt P49638, HMDBP02033, locus 8q12.3); also called Alpha-TTP